Gloriosine
KEGG compound C19981
Also called: N-Deacetyl-N-formylcolchicine

## Properties
- Formula: C21H23NO6
- Exact mass: 385.1525
- Mol weight: 385.41

## Classification
- Phytochemical compounds > Alkaloids > Alkaloids derived from tyrosine > Isoquinoline alkaloids
- Natural toxins > Phytotoxins > Alkaloids > Isoquinoline alkaloids

## Cross-references
- CAS: 7411-12-3
- PubChem: 135626447
- KNApSAcK: C00028684
